Reaction: 4-(hydroxylamino)-N,N-dimethylaniline + 2-methylpropanal = N,N-dimethyl-4-nitrosoaniline + isobutanol
Mass and charge balanced.

The same reaction in each source database:
- SABIO-RK: Isobutanol + N,N-Dimethyl-4-nitrosoaniline = 4-(Hydroxylamino)-N,N-dimethylaniline + Isobutanal

Names: alcohol dehydrogenase (nicotinoprotein)
EC numbers: 1.1.99.36 (alcohol dehydrogenase (nicotinoprotein))
Source identifiers: SABIO-RK 14246
MetaNetX MNXR172136
